Organism: Homo sapiens

Regulation collected from pathway and interaction resources:
FAS (Tumor necrosis factor receptor superfamily member 6) activates [this gene product] [BioGRID, Cui2007, HINT, HPRD, IntAct, KEGG, Lit-BM-17, Macrophage, SPIKE, Wang; PMID 11773067, 14637155, 11003656, 11193028, 11483955, 11495919, 9215629, 9990010, 25241761, 15725726, 9743501]
MAP3K5 (Mitogen-activated protein kinase kinase kinase 5) activates [this gene product] [BioGRID, Cui2007, HINT, HPRD, IntAct, Lit-BM-17, PhosphoPoint, PhosphoSite, REACH, RLIMS-P, SIGNOR, SPIKE, Wang, iPTMnet, phosphoELM; PMID 19789334, 27488634, 11003656, 11495919, 9743501, 25241761, 15258908, 15983381, 19789335, 31350900, 17145710]
SPOP (Speckle-type POZ protein) inhibits [this gene product] [ELM, HINT, InnateDB, IntAct, Lit-BM-17, SIGNOR; PMID 19818708, 21573799, 28805822, 30244836, 21988832, 35512704, 15240113, 16524876]
UBE2I (SUMO-conjugating enzyme UBC9) acts on [this gene product] [BioGRID, HINT, HPRD, HPRD-phos, IntAct, Lit-BM-17, SPIKE; PMID 15087395, 11112409, 12150977, 17081986, 18691969, 21474068, 23395904, 16713569]
CSNK2A1 (Casein kinase II subunit alpha) activates [this gene product] [HINT, HPRD, PhosphoSite, SIGNOR, iPTMnet, phosphoELM; PMID 21474068, 32707033, 33961781, 35271311, 35871297]
HIPK3 (Homeodomain-interacting protein kinase 3) acts on [this gene product] [HPRD, PhosphoPoint, PhosphoSite; PMID 11034606, 12968034, 15128734, 22199361, 23260419]
ATM (Serine-protein kinase ATM) inhibits [this gene product] [PhosphoSite, REACH, RLIMS-P, SIGNOR, SPIKE, Sparser, iPTMnet; PMID 23405218, 25659035, 31350900, 17525332]
HSPB1 (Heat shock protein beta-1) inhibits [this gene product] [BioGRID, Cui2007, HINT, HPRD, IntAct, Lit-BM-17, Wang; PMID 15911090, 11003656, 11193028, 25241761]
HIPK2 (Homeodomain-interacting protein kinase 2) activates [this gene product] [HPRD, PhosphoPoint, SignaLink3; PMID 14678985, 19465479, 23331499]
ATR (Serine/threonine-protein kinase ATR) acts on [this gene product] [HPRD, PhosphoSite, REACH, SPIKE, iPTMnet; PMID 23405218, 18077418]
DAPK3 (Death-associated protein kinase 3) acts on [this gene product] [HPRD, PhosphoPoint, SPIKE; PMID 12917339, 17145710]
HIPK1 (Homeodomain-interacting protein kinase 1) inhibits (majority of sources) or activates [this gene product] [HPRD, PhosphoPoint, REACH, SIGNOR, SPIKE, Wang, iPTMnet, phosphoELM; PMID 12529400, 19789335]
TGFBR2 (TGF-beta receptor type-2) activates [this gene product] [CancerCellMap, HPRD, Lit-BM-17, NetPath, PhosphoPoint, SPIKE, Wang; PMID 11483955, 17145710]
TSG101 (Tumor susceptibility gene 101 protein) activates [this gene product] [HPRD, SPIKE, Wang; PMID 15033475, 17145710]
CFLAR (CASP8 and FADD-like apoptosis regulator) inhibits [this gene product] [DIP, HPRD, Wang; PMID 14637155]
DMAP1 (DNA methyltransferase 1-associated protein 1) activates [this gene product] [HINT, HPRD, HuRI, Wang; PMID 14978102]
TNFRSF1A (Tumor necrosis factor receptor superfamily member 1A) activates [this gene product] [Cui2007, KEGG, Lit-BM-17, Wang; PMID 9215629]
Signalling regulators without a cited paper, each activates [this gene product]: ACVR1B, LYPLA1, PSMC3 [KEGG]; AKT1, CDK5, MAPK10, MAPKAPK5, PRKACA, PRKCZ, TNNI3K [PhosphoNetworks, Wang]; MAP3K7, PAK1 [Wang]; TGFBR1 [KEGG, Wang]
Signalling regulators without a cited paper, each inhibits [this gene product]: RIPK2, S100B [Wang]
Signalling regulators without a cited paper, each acts on [this gene product]: RIPK3 [PhosphoSite, iPTMnet]
ETS1 (Protein C-ets-1) induces transcription of [this gene product] [ExTRI, HOCOMOCO, NTNU.Curated, PAZAR, DoRothEA confidence C; PMID 23295648]
hsa-miR-21 targets the mRNA of [this gene product] [miRTarBase; PMID 18829576]
Phosphorylation at Ser176 by MAP3K5 [PhosphoSite, REACH, RLIMS-P, SIGNOR; PMID 19789335, 31350900]
Phosphorylation at Ser184 by MAP3K5 [PhosphoSite, REACH, SIGNOR; PMID 19789335, 31350900]
Phosphorylation at Ser424 by ATR [PhosphoSite]
Phosphorylation at Ser564 by ATM [PhosphoSite, REACH, RLIMS-P, SIGNOR, Sparser; PMID 23405218, 31350900]
Sumoylation at Lys630 by UBE2I [HPRD; PMID 12150977]
Sumoylation at Lys631 by UBE2I [HPRD; PMID 12150977]
Phosphorylation at Ser668 by HIPK1 [REACH, SIGNOR; PMID 12529400, 19789335]; RIPK3 [PhosphoSite]; HIPK3 [PhosphoSite]
Phosphorylation at Ser737 by CSNK2A1 [PhosphoSite, SIGNOR; PMID 21474068]
Phosphorylation at Ser739 by CSNK2A1 [PhosphoSite, SIGNOR; PMID 21474068]
Binding partners, no direction known: ATRX [BioGRID, HINT, HPRD, IntAct; PMID 15252119, 27029610, 12953102, 14990586, 22102817, 24651726, 26496610, 28875283, 28875424, 29084956, 33961781]; BTBD6 [HINT, Lit-BM-17; PMID 21573799, 21988832]; CDKN2A [IntAct, SPIKE; PMID 18583933]; CDKN2A [IntAct, SPIKE; PMID 18583933]; CENPC [HPRD, SPIKE; PMID 9645950, 17145710]; CREBBP [HINT, HPRD, Lit-BM-17, SPIKE; PMID 11799127, 16287980, 17145710]; [this gene product] [HINT, HPRD, Lit-BM-17; PMID 10698492, 11483955, 12968034, 21572393]; DFFA [Cui2007, Wang]; ETS1 [HINT, HPRD, Lit-BM-17, MPPI, SPIKE; PMID 10698492, 15247905, 16861237, 17145710]; FADD [Cui2007, Wang]; FASLG [HPRD, Wang; PMID 9215629]; FTH1 [HINT, IntAct, Lit-BM-17; PMID 21573799, 21988832]; H3-3B [HINT, HuRI, IntAct, Lit-BM-17; PMID 20211137, 20504901, 20651253, 23075851, 23142979, 24209620, 24530302, 27581705, 27626385, 33961781, 32296183]; H4C6 [HINT, Lit-BM-17, SPIKE; PMID 12140263, 23075851, 23142979, 27581705, 33961781, 19862764, 21724829, 25416818, 17145710]; HDAC1 [HINT, HPRD, Lit-BM-17, MPPI, SPIKE; PMID 10669754, 12529400, 24550390]; HDAC2 [HINT, HPRD, Lit-BM-17, MPPI, SPIKE; PMID 10669754, 12140263, 17145710]; HDAC3 [HPRD, MPPI; PMID 10669754]; HSF1 [HINT, HPRD; PMID 15016915, 20620219]; MCRS1 [BioGRID, HINT, HPRD, HuRI, IntAct, Lit-BM-17, SPIKE; PMID 22609355, 11948183, 32296183, 17145710]; MX1 [HINT, HPRD, Lit-BM-17; PMID 11716541, 25447205]; MYH11 [SPIKE; PMID 20936779]; NECAB2 [HuRI, IntAct; PMID 25416956, 32296183]; PARK7 [HINT, HPRD, IntAct, KEGG, Lit-BM-17, SPIKE; PMID 15983381, 32814053, 17145710]; PAX5 [HPRD, Lit-BM-17, SPIKE; PMID 11799127, 17145710]; PIN1 [ELM, InnateDB, LMPID; PMID 17938171]; PML [BioGRID, HINT, HPRD, IntAct, Lit-BM-17, MPPI, SPIKE; PMID 10525530, 10684855, 11244500, 15710327, 17360386, 10669754, 12529400, 17081986, 20972456, 21840486, 12595526, 15350595, 14517282, 12150977, 21474068, 21482821, 23222847, 17145710]; PNMA1 [HuRI, IntAct; PMID 27107012, 32296183]; RASSF1 [BioGRID, DIP, HINT, HPRD, IntAct, Lit-BM-17, SPIKE; PMID 21134643, 16810318, 18566590, 21643015, 23038753]; RELB [BioGRID, InnateDB; PMID 16982744]; RIPK1 [Cui2007, Wang]
Binding partners, no direction known: RNF4 [BioGRID, HuRI; PMID 29695423]; SLC2A4 [HPRD, IntAct, Lit-BM-17, SPIKE; PMID 11842083, 17145710]; SNW1 [HINT, HPRD; PMID 15878163, 15604093]; STAT3 [HPRD, NetPath, SPIKE, Wang; PMID 16331268, 17145710]; SUMO1 [BioGRID, HINT, HPRD, IntAct, LMPID, Lit-BM-17, SPIKE; PMID 30958586, 11112409, 11948183, 12150977, 16475184, 17081986, 20927612, 21383010, 21474068, 22578841, 23395904, 25409927, 28851805, 31879127, 19106612, 17145710]; SUMO2 [HINT, LMPID, Lit-BM-17; PMID 16475184, 17081986, 19394292, 21383010, 22578841, 28851805, 32786267, 19106612]; TCF7L2 [HINT, HPRD, Lit-BM-17, SPIKE; PMID 16569639, 19563778, 17145710]; TP63 [HINT, HPRD, Lit-BM-17; PMID 12954772, 15339933]; TP73 [HINT, HPRD, Lit-BM-17; PMID 12954772, 15339933]; UBC [HINT, Lit-BM-17, SPIKE; PMID 16810318, 20936779]

Intercellular roles and location: intracellular
NetPath pathways: Androgen receptor (AR); Interleukin-6 (IL-6); Transforming growth factor beta (TGF-beta) receptor
SignaLink pathways: Receptor tyrosine kinase; TGF

Target: DAXX
Identifier: Q9UER7
Protein name: Death domain-associated protein 6